Organism: Salmonella paratyphi C (strain RKS4594)

Sub-pathway: pyridoxal 5'-phosphate from pyridoxamine 5'-phosphate
Step 1 of 1: Pyridoxine/pyridoxamine 5'-phosphate oxidase, gene pdxH (SPC_2283), UniProt C0Q5T4, EC 1.4.3.5
  pyridoxamine 5'-phosphate + O2 + H2O = pyridoxal 5'-phosphate + H2O2 + NH4(+) [RHEA:15817]
  pyridoxine 5'-phosphate + O2 = pyridoxal 5'-phosphate + H2O2 [RHEA:15149]
  Cofactors: FMN
  Function: Catalyzes the oxidation of either pyridoxine 5'-phosphate (PNP) or pyridoxamine 5'-phosphate (PMP) into pyridoxal 5'-phosphate (PLP).
  Evidence for the pathway: by sequence model

Sub-pathway: pyridoxal 5'-phosphate from pyridoxine 5'-phosphate
Step 1 of 1: Pyridoxine/pyridoxamine 5'-phosphate oxidase, gene pdxH (SPC_2283), UniProt C0Q5T4, EC 1.4.3.5
  pyridoxamine 5'-phosphate + O2 + H2O = pyridoxal 5'-phosphate + H2O2 + NH4(+) [RHEA:15817]
  pyridoxine 5'-phosphate + O2 = pyridoxal 5'-phosphate + H2O2 [RHEA:15149]
  Cofactors: FMN
  Evidence for the pathway: by sequence model

Pathway: pyridoxal 5'-phosphate salvage (cofactor metabolism) in Salmonella paratyphi C (strain RKS4594).
